Glycerol-3-phosphate dehydrogenase

Organism: Saccharomyces cerevisiae S288C

Reactions catalysed:
Glycerone phosphate + NADH + Hydrogen Ion => NAD + Glycerol 3-phosphate
Dihydroxyacetone phosphate + NADH + Hydrogen Ion <=> Glycerol 3-phosphate + NAD

Subunits:
Glycerol-3-phosphate dehydrogenase [NAD(+)] 1 (GPD1, UniProt Q00055), EC 1.1.1.8. Catalyzes the production and accumulation of glycerol during hyperosmotic stress conditions. Glycerol acts as a osmoregulator that prevents loss of water and turgor of the cells.
Glycerol-3-phosphate dehydrogenase [NAD(+)] 2, mitochondrial (GPD2, UniProt P41911), EC 1.1.1.8. Catalyzes the production of glycerol under anaerobic growth conditions. Glycerol production serves as a redox sink by consuming the excess cytosolic NADH during anaerobic metabolism.